RHEA:69080: 3,4-dihydroxyphenylacetaldehyde + NAD(+) + H2O = 3,4-dihydroxyphenylacetate + NADH + 2 H(+)

Left side:
- 3,4-dihydroxyphenylacetaldehyde: CHEBI:27978; formula C8H8O3, charge 0; SMILES O=CCc1ccc(O)c(O)c1
- NAD(+) [NAD(1−)]: CHEBI:57540; formula C21H26N7O14P2, charge -1; SMILES NC(=O)c1ccc[n+]([C@@H]2O[C@H](COP(=O)([O-])OP(=O)([O-])OC[C@H]3O[C@@H](n4cnc5c(N)ncnc54)[C@H](O)[C@@H]3O)[C@@H](O)[C@H]2O)c1
- H2O [water]: CHEBI:15377; formula H2O, charge 0; SMILES O
Right side:
- 3,4-dihydroxyphenylacetate [(3,4-dihydroxyphenyl)acetate]: CHEBI:17612; formula C8H7O4, charge -1; SMILES O=C([O-])Cc1ccc(O)c(O)c1
- NADH [NADH(2−)]: CHEBI:57945; formula C21H27N7O14P2, charge -2; SMILES NC(=O)C1=CN([C@@H]2O[C@H](COP(=O)([O-])OP(=O)([O-])OC[C@H]3O[C@@H](n4cnc5c(N)ncnc54)[C@H](O)[C@@H]3O)[C@@H](O)[C@H]2O)C=CC1
- 2 x H(+) [hydron]: CHEBI:15378; formula H, charge 1; SMILES [H+]
Reaction SMILES (left to right): [H]C(=O)CC1=CC=C(O)C(O)=C1.NC(=O)C1=CC=C[N+]([C@@H]2O[C@H](COP(=O)([O-])OP(=O)([O-])OC[C@H]3O[C@@H](N4C=NC5=C4N=CN=C5N)[C@H](O)[C@@H]3O)[C@@H](O)[C@H]2O)=C1.[H]O[H]>>O=C([O-])CC1=CC(O)=C(O)C=C1.NC(=O)C1=CN([C@@H]2O[C@H](COP(=O)([O-])OP(=O)([O-])OC[C@H]3O[C@@H](N4C=NC5=C4N=CN=C5N)[C@H](O)[C@@H]3O)[C@@H](O)[C@H]2O)C=CC1.[H+].[H+]
Status: approved, chemically balanced.
Gene Ontology function: GO:0004029 aldehyde dehydrogenase (NAD+) activity
Cross-references: MetaCyc RXN6666-5; KEGG R03300
Specific form of: an aldehyde + NAD(+) + H2O = a carboxylate + NADH + 2 H(+) (RHEA:16185)

Enzymes curated in Swiss-Prot (14 proteins, 8 organisms):
- Homo sapiens (Human): ALDH2, Aldehyde dehydrogenase, mitochondrial (P05091; physiological direction left-to-right; experimental; PMID:16956664); ALDH9A1, 4-trimethylaminobutyraldehyde dehydrogenase (P49189; experimental; PMID:1799975)
- Bos taurus (Bovine): ALDH2, Aldehyde dehydrogenase, mitochondrial (P20000; physiological direction left-to-right; by similarity); ALDH9A1, 4-trimethylaminobutyraldehyde dehydrogenase (Q2KJH9; by similarity)
- Equus caballus (Horse): ALDH2, Aldehyde dehydrogenase, mitochondrial (P12762; physiological direction left-to-right; by similarity)
- Mesocricetus auratus (Golden hamster): ALDH2, Aldehyde dehydrogenase, mitochondrial (P81178; physiological direction left-to-right; by similarity)
- Mus musculus (Mouse): Aldh2, Aldehyde dehydrogenase, mitochondrial (P47738; physiological direction left-to-right; by similarity); Aldh9a1, 4-trimethylaminobutyraldehyde dehydrogenase (Q9JLJ2; by similarity)
- Pongo abelii (Sumatran orangutan) (Pongo pygmaeus abelii): ALDH9A1, 4-trimethylaminobutyraldehyde dehydrogenase (Q5R8A4; by similarity); ALDH2, Aldehyde dehydrogenase, mitochondrial (Q5RF00; physiological direction left-to-right; by similarity)
- Rattus norvegicus (Rat): Aldh2, Aldehyde dehydrogenase, mitochondrial (P11884; physiological direction left-to-right; by similarity); Aldh9a1, 4-trimethylaminobutyraldehyde dehydrogenase (Q9JLJ3; by similarity)
- Sus scrofa (Pig): ALDH9A1, 4-trimethylaminobutyraldehyde dehydrogenase (Q29228; by similarity); ALDH2, Aldehyde dehydrogenase, mitochondrial (Q2XQV4; physiological direction left-to-right; by similarity)

Literature: PMID:2071588
